A KEGG ortholog group

Pathways
* Type I polyketide structures (map01052)

The ortholog described above: 31-O-methyltransferase
KEGG ortholog K16381
Symbol: fkbM
